MNXR145012: Gamma-hydroxybutyrate dehydrogenase (NADH)

Reaction: NADH + succinate semialdehyde = (2S)-3-sulfopropanediol + NAD(+)
Not balanced or not checked.
Compounds:
- NADH (MNXM10; chebi:57945), C21H27N7O14P2, charge -2, SMILES NC(=O)C1=CN([C@@H]2O[C@H](COP(=O)([O-])OP(=O)([O-])OC[C@H]3O[C@@H](N4C=NC5=C4N=CN=C5N)[C@H](O)[C@@H]3O)[C@@H](O)[C@H]2O)C=CC1
- succinate semialdehyde (MNXM172; chebi:57706), C4H5O3, charge -1, SMILES O=CCCC(=O)[O-]
- (2S)-3-sulfopropanediol (MNXM13761; chebi:176527), C3H7O5S, charge -1, SMILES O=S(=O)([O-])C[C@@H](O)CO
- NAD(+) (MNXM8; chebi:57540), C21H26N7O14P2, charge -1, SMILES NC(=O)C1=CC=C[N+]([C@@H]2O[C@H](COP(=O)([O-])OP(=O)([O-])OC[C@H]3O[C@@H](N4C=NC5=C4N=CN=C5N)[C@H](O)[C@@H]3O)[C@@H](O)[C@H]2O)=C1
EC numbers: 1.1.1.61 (4-hydroxybutyrate dehydrogenase)

The same reaction in each source database:
- BiGG GHBDHx (Gamma-hydroxybutyrate dehydrogenase (NADH)): Gamma-hydroxybutyrate + Nicotinamide adenine dinucleotide = H+ + Nicotinamide adenine dinucleotide - reduced + Succinic semialdehyde
